Homoprotocatechuate (cpd00854) in ModelSEED biochemistry

formula C8H7O4, charge -1, mass 167.0; SMILES O=C([O-])Cc1ccc(O)c(O)c1; InChIKey CFFZDZCDUFSOFZ-UHFFFAOYSA-M

Synonyms: (3,4-dihydroxyphenyl)acetate; (3,4-dihydroxyphenyl)acetic acid; (dihydroxyphenyl)acetic acid; 3,4-Dihydroxyphenyl acetate; 3,4-Dihydroxyphenyl acetic acid; 3,4-Dihydroxyphenylacetate; 3,4-Dihydroxyphenylacetic acid; 3,4-dihydroxyphenylacetate

KEGG C01161; MetaCyc CPD-782; ChEBI 17612; BiGG 34dhpha

Formed in:
- NADH + O2 + H+ + 4-Hydroxyphenylacetate => H2O + NAD + Homoprotocatechuate (rxn01945, EC 1.14.13.3, 1.14.14.9)
- NADH + O2 + H+ + 3-Hydroxyphenylacetate => H2O + NAD + Homoprotocatechuate (rxn02363, EC 1.14.13.3, 1.14.14.9)
- H2O + NAD + Protocatechuatealdehyde => NADH + 2 H+ + Homoprotocatechuate (rxn02364, EC 1.2.1.29, 1.2.1.3)
- H2O + NADP + Protocatechuatealdehyde => NADPH + 2 H+ + Homoprotocatechuate (rxn02365, EC 1.2.1.5)
- NADH + O2 + H+ + 4-Chlorophenylacetate => NAD + Homoprotocatechuate (rxn02368, EC 1.14.12.9)
- NADH + O2 + 4-Chlorophenylacetate => NAD + Cl- + Homoprotocatechuate (rxn06359, EC 1.14.12.9)
- O2 + 4-Hydroxyphenylacetate + FADH2 => H2O + FAD + Homoprotocatechuate (rxn24966, EC 1.14.14.9)
- H2O + 3,4-dihydroxyphenylacetyl-CoA => CoA + H+ + Homoprotocatechuate (rxn26096)
- O2 + 4-Hydroxyphenylacetate + FMNH2 => H2O + FMN + Homoprotocatechuate (rxn54751)
Consumed in:
- O2 + Homoprotocatechuate => H+ + 5-Carboxymethyl-2-hydroxymuconic semialdehyde (rxn02366, EC 1.13.11.15)
- S-Adenosyl-L-methionine + Homoprotocatechuate <=> S-Adenosyl-homocysteine + H+ + Homovanillate (rxn02367, EC 2.1.1.25, 2.1.1.6)
- S-Adenosyl-L-methionine + Homoprotocatechuate <=> S-Adenosyl-homocysteine + H+ + 3-Methoxy-4-hydroxyphenylacetate (rxn04380)
- NADH + O2 + H+ + Homoprotocatechuate => H2O + NAD + 2,4,5-trihydroxyphenylacetate (rxn53630)
- NADPH + O2 + H+ + Homoprotocatechuate => H2O + NADP + 2,4,5-trihydroxyphenylacetate (rxn53631)
- H+ + Homoprotocatechuate => CO2 + 4-Methylcatechol (rxn55282)